roundabout, axon guidance receptor 2
KEGG ortholog K06754
Symbol: ROBO2

Pathways:
* Axon guidance (map04360)
* Axon regeneration (map04361)
* IgSF CAM signaling (map04517)

Diseases:
* Vesicoureteral reflux (H01037)

Functional classification:
* KEGG Orthology (KO) > Brite Hierarchies > Protein families: signaling and cellular processes > Exosome
* KEGG Orthology (KO) > Brite Hierarchies > Protein families: signaling and cellular processes > Cell adhesion molecules
* Exosome > Exosomal proteins > Exosomal proteins of other body fluids (saliva and urine)
* Cell adhesion molecules > Immunoglobulin superfamily > ROBO family

Genes in model organisms:
* Homo sapiens (human): ROBO2
* Mus musculus (house mouse): Robo2
* Drosophila melanogaster (fruit fly): robo1
* Caenorhabditis elegans (nematode): sax-3
* Rattus norvegicus (rat): Robo2
* Danio rerio (zebrafish): robo2

References:
* Yue Y et al. Isolation and differential expression of two isoforms of the ROBO2/Robo2 axon guidance receptor gene in humans and mice. Genomics 88:772-8 (2006) doi:10.1016/j.ygeno.2006.05.011
* Hivert B et al. Robo1 and Robo2 are homophilic binding molecules that promote axonal growth. Mol Cell Neurosci 21:534-45 (2002) doi:10.1006/mcne.2002.1193
